Pathway: 3,4-dihydroxybenzoate biosynthesis
Organism: Corynebacterium glutamicum (strain R)

Class: Aromatic compound metabolism

Sub-pathway: 3-dehydroquinate from D-quinate (NAD(+) route)
Member: Quinate/shikimate dehydrogenase (NAD(+)), gene aroE (cgR_0495), UniProt A4QB65, EC 1.1.1.-, 1.1.1.24
  L-quinate + NAD(+) = 3-dehydroquinate + NADH + H(+) [RHEA:22364]
  shikimate + NAD(+) = 3-dehydroshikimate + NADH + H(+) [RHEA:17741]
  Function: Involved in the biosynthesis of the chorismate, which leads to the biosynthesis of aromatic amino acids, and plays a key role in the quinate degradation pathway. Catalyzes the NAD(+)-dependent oxidation of both quinate and shikimate to 3-dehydroquinate and 3-dehydroshikimate, respectively.
  Evidence for the pathway: curator inference (PMID:19376919)
